Cadmium Chloride (part 14 of 32)
Mus musculus, Comparative Toxicogenomics Database, MeSH D019256

- [MT1 gene mutant form results in increased susceptibility to Cadmium Chloride] which results in decreased expression of LIPE mRNA (PMID 23921151)
- [MT2 gene mutant form results in increased susceptibility to Cadmium Chloride] which results in decreased expression of LIPE mRNA (PMID 23921151)
- [Cadmium Chloride results in increased abundance of Cadmium] which results in increased expression of LIPT1 mRNA (PMID 37236586)
- [Cadmium Chloride results in increased abundance of Cadmium] which results in increased expression of LLGL1 mRNA (PMID 37236586)
- [Cadmium Chloride results in increased abundance of Cadmium] which results in increased expression of LMAN1L mRNA (PMID 37325564)
- [Cadmium Chloride results in increased abundance of Cadmium] which results in increased expression of LMBR1 mRNA (PMID 37325564)
- [Cadmium Chloride results in increased abundance of Cadmium] which results in decreased expression of LMBR1L mRNA (PMID 37325564)
- [Cadmium Chloride results in increased abundance of Cadmium] which results in increased expression of LMF2 mRNA (PMID 37236586)
- [Cadmium Chloride results in increased abundance of Cadmium] which results in increased expression of LMNA mRNA (PMID 37236586)
- [Cadmium Chloride results in increased abundance of Cadmium] which results in increased expression of LMNB2 mRNA (PMID 37236586)
- [Cadmium Chloride results in increased abundance of Cadmium] which results in decreased expression of LMO4 mRNA (PMID 37236586)
- [Cadmium Chloride results in increased abundance of Cadmium] which results in decreased expression of LNCPINT mRNA (PMID 37236586)
- [Cadmium Chloride results in increased abundance of Cadmium] which results in increased expression of LONRF1 mRNA (PMID 37236586)
- [Cadmium Chloride results in increased abundance of Cadmium] which results in decreased expression of LONRF3 mRNA (PMID 37236586)
- [Methylnitronitrosoguanidine co-treated with Cadmium Chloride] results in decreased expression of LOX mRNA (PMID 19840844)
- [Cadmium Chloride results in increased abundance of Cadmium] which results in increased expression of LOXL1 mRNA (PMID 37236586)
- [Cadmium Chloride results in increased abundance of Cadmium] which results in increased expression of LOXL3 mRNA (PMID 37236586)
- [Cadmium Chloride results in increased abundance of Cadmium] which results in increased expression of LPAR1 mRNA (PMID 37325564)
- [Cadmium Chloride results in increased abundance of Cadmium] which results in increased expression of LPAR3 mRNA (PMID 37325564)
- [Cadmium Chloride results in increased abundance of Cadmium] which results in increased expression of LPAR5 mRNA (PMID 28111341)
- [Cadmium Chloride results in increased abundance of Cadmium] which results in increased expression of LPCAT2B mRNA (PMID 28111341)
- [Cadmium Chloride results in increased abundance of Cadmium] which results in increased expression of LPIN2 mRNA (PMID 37236586)
- [Cadmium Chloride results in increased abundance of Cadmium] which results in increased expression of LPL mRNA (PMID 38382403)
- [Methylnitronitrosoguanidine co-treated with Cadmium Chloride] results in decreased expression of LPL mRNA (PMID 19840844)
- [Cadmium Chloride results in increased abundance of Cadmium] which results in decreased expression of LRATD2 mRNA (PMID 37236586)
- [Cadmium Chloride results in increased abundance of Cadmium] which results in decreased expression of LRCH4 mRNA (PMID 37236586)
- [Cadmium Chloride results in increased abundance of Cadmium] which results in decreased expression of LRFN3 mRNA (PMID 37236586)
- [Cadmium Chloride results in increased abundance of Cadmium] which results in increased expression of LRG1 mRNA (PMID 37236586)
- [Cadmium Chloride results in increased abundance of Cadmium] which results in decreased expression of LRIF1 mRNA (PMID 37236586)
- [Cadmium Chloride results in increased abundance of Cadmium] which results in increased expression of LRIG2 mRNA (PMID 28111341)
- [Cadmium Chloride results in increased abundance of Cadmium] which results in increased expression of LRIT2 mRNA (PMID 37236586)
- [Cadmium Chloride results in increased abundance of Cadmium] which results in increased expression of LRP3 mRNA (PMID 37236586)
- [Cadmium Chloride results in increased abundance of Cadmium] which results in decreased expression of LRP4 mRNA (PMID 37325564)
- [Cadmium Chloride results in increased abundance of Cadmium] which results in increased expression of LRP4 mRNA (PMID 37236586)
- [Cadmium Chloride results in increased abundance of Cadmium] which results in decreased expression of LRP5 mRNA (PMID 37236586)
- [Cadmium Chloride results in increased abundance of Cadmium] which results in increased expression of LRRC14B mRNA (PMID 28111341)
- [Cadmium Chloride results in increased abundance of Cadmium] which results in decreased expression of LRRC20 mRNA (PMID 37236586)
- [Cadmium Chloride results in increased abundance of Cadmium] which results in increased expression of LRRC27 mRNA (PMID 28111341)
- [Cadmium Chloride results in increased abundance of Cadmium] which affects the expression of LRRC28 mRNA (PMID 37236586)
- [Cadmium Chloride results in increased abundance of Cadmium] which results in increased expression of LRRC32 mRNA (PMID 37236586)
- [Cadmium Chloride results in increased abundance of Cadmium] which results in decreased expression of LRRC39 mRNA (PMID 37236586)
- [Cadmium Chloride results in increased abundance of Cadmium] which results in increased expression of LRRC39 mRNA (PMID 37325564)
- [Cadmium Chloride results in increased abundance of Cadmium] which results in decreased expression of LRRC4 mRNA (PMID 28111341)
- [Cadmium Chloride results in increased abundance of Cadmium] which results in increased expression of LRRC40 mRNA (PMID 37325564)
- [Cadmium Chloride results in increased abundance of Cadmium] which results in decreased expression of LRRC47 mRNA (PMID 37236586)
- [Cadmium Chloride results in increased abundance of Cadmium] which results in decreased expression of LRRC4C mRNA (PMID 37236586)
- [Cadmium Chloride results in increased abundance of Cadmium] which results in decreased expression of LRRC58 mRNA (PMID 37236586)
- [Cadmium Chloride results in increased abundance of Cadmium] which results in increased expression of LRRC61 mRNA (PMID 37236586)
- [Cadmium Chloride results in increased abundance of Cadmium] which results in increased expression of LRRC8D mRNA (PMID 28111341)
- [Cadmium Chloride results in increased abundance of Cadmium] which results in decreased expression of LRRFIP1 mRNA (PMID 37236586)
- [Cadmium Chloride results in increased abundance of Cadmium] which results in increased expression of LRSAM1 mRNA (PMID 37236586)
- [Cadmium Chloride results in increased abundance of Cadmium] which results in decreased expression of LSG1 mRNA (PMID 37236586)
- [Cadmium Chloride results in increased abundance of Cadmium] which results in decreased expression of LSM14A mRNA (PMID 37236586)
- [Cadmium Chloride results in increased abundance of Cadmium] which results in increased expression of LSM7 mRNA (PMID 37236586)
- [Cadmium Chloride results in increased abundance of Cadmium] which results in increased expression of LSS mRNA (PMID 37236586)
- [Cadmium Chloride results in increased abundance of Cadmium] which results in decreased expression of LTBP2 mRNA (PMID 37325564)
- [Cadmium Chloride results in increased abundance of Cadmium] which results in decreased expression of LTBP3 mRNA (PMID 37325564)
- [Cadmium Chloride results in increased abundance of Cadmium] which results in increased expression of LTBR mRNA (PMID 37236586)
- [Cadmium Chloride results in increased abundance of Cadmium] which results in decreased expression of LTK mRNA (PMID 37325564)
- [Cadmium Chloride results in increased abundance of Cadmium] which results in decreased expression of LTN1 mRNA (PMID 37236586)
- [Cadmium Chloride results in increased abundance of Cadmium] which results in decreased expression of LTV1 mRNA (PMID 37236586)
- [Cadmium Chloride results in increased abundance of Cadmium] which results in decreased expression of LUC7L2 mRNA (PMID 28111341)
- [Cadmium Chloride results in increased abundance of Cadmium] which results in increased expression of LUC7L2 mRNA (PMID 37236586)
- [Cadmium Chloride results in increased abundance of Cadmium] which results in increased expression of LUC7L3 mRNA (PMID 37236586)
- [Tetradecanoylphorbol Acetate co-treated with [Cadmium Chloride results in increased abundance of Cadmium]] affects the expression of LUM mRNA (PMID 31904401)
- [Cadmium Chloride results in increased abundance of Cadmium] which results in decreased expression of LUZP1 mRNA (PMID 37236586)
- [Cadmium Chloride results in increased abundance of Cadmium] which results in increased expression of LY6A mRNA (PMID 37236586, 37325564)
- [Cadmium Chloride results in increased abundance of Cadmium] which results in increased expression of LY6E mRNA (PMID 37236586)
- [Cadmium Chloride results in increased abundance of Cadmium] which results in increased expression of LYAR mRNA (PMID 37236586)
- [Cadmium Chloride results in increased abundance of Cadmium] which results in increased expression of LYL1 mRNA (PMID 37236586)
- [Cadmium Chloride results in increased abundance of Cadmium] which results in increased expression of LYPD1 mRNA (PMID 28111341, 37236586)
- [Cadmium Chloride results in increased abundance of Cadmium] which results in increased expression of LYPLA2 mRNA (PMID 37236586)
- [Cadmium Chloride results in increased abundance of Cadmium] which results in decreased expression of LYSMD3 mRNA (PMID 37236586)
- [Cadmium Chloride results in increased abundance of Cadmium] which results in increased expression of LYVE1 mRNA (PMID 37325564)
- [Cadmium Chloride results in increased abundance of Cadmium] which results in increased expression of LYZ1 mRNA (PMID 37236586)
- [Cadmium Chloride results in increased abundance of Cadmium] which results in decreased expression of LZTFL1 mRNA (PMID 37236586)
- [Cadmium Chloride results in increased abundance of Cadmium] which results in increased expression of LZTR1 mRNA (PMID 37236586)
- [Cadmium Chloride results in increased abundance of Cadmium] which results in decreased expression of MACF1 mRNA (PMID 37325564)
- [Cadmium Chloride results in increased abundance of Cadmium] which results in increased expression of MACO1 mRNA (PMID 37236586)
- [Cadmium Chloride results in increased abundance of Cadmium] which results in increased expression of MADD mRNA (PMID 37236586)
- [Cadmium Chloride results in increased abundance of Cadmium] which results in decreased expression of MAF1 mRNA (PMID 28111341)
- [Cadmium Chloride results in increased abundance of Cadmium] which results in increased expression of MAFB mRNA (PMID 37236586)
- [Cadmium Chloride results in increased abundance of Cadmium] which results in decreased expression of MAFF mRNA (PMID 35770551, 37325564)
- [Cadmium Chloride results in increased abundance of Cadmium] which results in increased expression of MAFF mRNA (PMID 37236586)
- [Cadmium Chloride results in increased abundance of Cadmium] which results in decreased expression of MAFG mRNA (PMID 37325564)
- [Cadmium Chloride results in increased abundance of Cadmium] which results in increased expression of MAFG mRNA (PMID 37236586)
- [Cadmium Chloride results in increased abundance of Cadmium] which results in decreased expression of MAGI1 mRNA (PMID 28111341, 37236586)
- [Cadmium Chloride results in increased abundance of Cadmium] which affects the expression of MAGI2 mRNA (PMID 28111341)
- [Cadmium Chloride results in increased abundance of Cadmium] which results in decreased expression of MAGOHB mRNA (PMID 37236586)
- [Cadmium Chloride results in increased abundance of Cadmium] which results in increased expression of MAGT1 mRNA (PMID 37236586)
- [Cadmium Chloride results in increased abundance of Cadmium] which results in decreased expression of MAIP1 mRNA (PMID 37236586)
- [Cadmium Chloride results in increased abundance of Cadmium] which results in increased expression of MAK16 mRNA (PMID 37325564)
- [Cadmium Chloride results in increased abundance of Cadmium] which results in increased expression of MAL mRNA (PMID 37236586)
- [Cadmium Chloride results in increased abundance of Cadmium] which results in decreased expression of MALAT1 mRNA (PMID 37325564)
- [Cadmium Chloride results in increased abundance of Cadmium] which results in increased expression of MALSU1 mRNA (PMID 37236586)
- [Cadmium Chloride results in increased abundance of Cadmium] which results in increased expression of MAMDC2 mRNA (PMID 37325564)
- [Cadmium Chloride results in increased abundance of Cadmium] which results in increased expression of MAN1B1 mRNA (PMID 37236586)
- [Cadmium Chloride results in increased abundance of Cadmium] which results in increased expression of MAN2A2 mRNA (PMID 28111341)
- [Cadmium Chloride results in increased abundance of Cadmium] which results in increased expression of MANEA mRNA (PMID 37236586)
- [Cadmium Chloride results in increased abundance of Cadmium] which results in increased expression of MAP1LC3A mRNA (PMID 37236586)
- Chloroquine affects the reaction [Cadmium Chloride results in increased expression of MAP1LC3A protein] (PMID 35843418)
- 3-(2,4-dichloro-5-methoxyphenyl)-2-sulfanyl-4(3H)-quinazolinone inhibits the reaction [[Cadmium Chloride results in increased abundance of Cadmium] which results in increased lipidation of MAP1LC3B protein] (PMID 34952138)
- 3-methyladenine inhibits the reaction [Cadmium Chloride results in increased expression of MAP1LC3B protein alternative form] (PMID 21325019)
- [Cadmium Chloride results in increased abundance of Cadmium] which results in increased expression of and results in increased lipidation of MAP1LC3B protein (PMID 37022104)
- [Cadmium Chloride results in increased abundance of Cadmium] which results in increased expression of MAP1LC3B protein (PMID 32935165)
- [Cadmium Chloride results in increased abundance of Cadmium] which results in increased lipidation of MAP1LC3B protein (PMID 31862506, 34952138)
- Chloroquine affects the reaction [Cadmium Chloride results in increased expression of MAP1LC3B protein] (PMID 35843418)
- Chloroquine promotes the reaction [[Cadmium Chloride results in increased abundance of Cadmium] which results in increased lipidation of MAP1LC3B protein] (PMID 31862506)
- Cholesterol inhibits the reaction [Cadmium Chloride results in increased cleavage of MAP1LC3B protein] (PMID 29486218)
- PINK1 protein affects the reaction [[Cadmium Chloride results in increased abundance of Cadmium] which results in increased lipidation of MAP1LC3B protein] (PMID 34952138)
- [Cadmium Chloride results in increased abundance of Cadmium] which results in decreased expression of MAP1S mRNA (PMID 37236586)
- 1,2-bis(2-aminophenoxy)ethane N,N,N',N'-tetraacetic acid acetoxymethyl ester inhibits the reaction [Cadmium Chloride results in increased phosphorylation of MAP2K1 protein] (PMID 11858940)
- 2-(2-amino-3-methoxyphenyl)-4H-1-benzopyran-4-one inhibits the reaction [Cadmium Chloride results in increased phosphorylation of MAP2K1 protein] (PMID 11858940)
- U 0126 inhibits the reaction [Cadmium Chloride results in increased phosphorylation of MAP2K1 protein] (PMID 11858940)
- [Cadmium Chloride results in increased abundance of Cadmium] which results in decreased expression of MAP2K4 mRNA (PMID 37236586)
- [MAP2K4 co-treated with MAP2K7] affects the reaction [Cadmium Chloride results in increased phosphorylation of MAPK14 protein] (PMID 18348256)
- [MAP2K4 co-treated with MAP2K7] affects the reaction [Cadmium Chloride results in increased phosphorylation of MAPK1 protein] (PMID 18348256)
- [MAP2K4 co-treated with MAP2K7] affects the reaction [Cadmium Chloride results in increased phosphorylation of MAPK3 protein] (PMID 18348256)
- [MAP2K4 co-treated with MAP2K7] affects the reaction [Cadmium Chloride results in increased phosphorylation of MAPK8 protein] (PMID 18348256)
- MAP2K4 mutant form inhibits the reaction [Cadmium Chloride results in increased phosphorylation of MAPK14 protein] (PMID 18348256)
- MAP2K4 mutant form inhibits the reaction [Cadmium Chloride results in increased phosphorylation of MAPK8 protein] (PMID 18348256)
- [Cadmium Chloride results in increased abundance of Cadmium] which results in increased expression of MAP2K6 mRNA (PMID 37236586)
- [Cadmium Chloride results in increased abundance of Cadmium] which affects the expression of MAP2K7 mRNA (PMID 28111341)
- MAP2K7 mutant form inhibits the reaction [Cadmium Chloride results in increased phosphorylation of MAPK8 protein] (PMID 18348256)
- [Cadmium Chloride results in increased abundance of Cadmium] which results in increased expression of MAP3K10 mRNA (PMID 37236586)
- [Cadmium Chloride results in increased abundance of Cadmium] which results in increased expression of MAP3K11 mRNA (PMID 37236586)
- [Cadmium Chloride results in increased abundance of Cadmium] which results in increased expression of MAP3K12 mRNA (PMID 28111341)
- [Methylnitronitrosoguanidine co-treated with Cadmium Chloride] results in increased expression of MAP3K12 mRNA (PMID 19840844)
- [Cadmium Chloride results in increased abundance of Cadmium] which results in decreased expression of MAP3K15 mRNA (PMID 37236586)
- [Cadmium Chloride results in increased abundance of Cadmium] which results in increased expression of MAP3K20 mRNA (PMID 37236586)
- [Cadmium Chloride results in increased abundance of Cadmium] which results in decreased expression of MAP3K6 mRNA (PMID 37236586)
- [Cadmium Chloride results in increased abundance of Cadmium] which results in increased expression of MAP3K7 mRNA (PMID 37236586)
- [Cadmium Chloride results in increased abundance of Cadmium] which results in decreased expression of MAP3K8 mRNA (PMID 37236586)
- [Cadmium Chloride results in increased abundance of Cadmium] which results in decreased expression of MAP4 mRNA (PMID 28111341)
- [Cadmium Chloride results in increased abundance of Cadmium] which results in increased expression of MAP4 mRNA (PMID 37236586)
- [Cadmium Chloride results in increased abundance of Cadmium] which results in decreased expression of MAP4K2 mRNA (PMID 37325564)
- [Cadmium Chloride results in increased abundance of Cadmium] which results in decreased expression of MAP4K5 mRNA (PMID 37236586)
- [Cadmium Chloride results in increased abundance of Cadmium] which results in increased expression of MAP6D1 mRNA (PMID 28111341)
- [Cadmium Chloride results in increased abundance of Cadmium] which results in decreased expression of MAP7 mRNA (PMID 37236586)
- 1,2-bis(2-aminophenoxy)ethane N,N,N',N'-tetraacetic acid acetoxymethyl ester inhibits the reaction [Cadmium Chloride results in increased activity of MAPK1 protein] (PMID 18850067)
- 1,2-bis(2-aminophenoxy)ethane N,N,N',N'-tetraacetic acid acetoxymethyl ester inhibits the reaction [Cadmium Chloride results in increased phosphorylation of and results in increased activity of MAPK1 protein] (PMID 21544200)
- [2-(2-amino-3-methoxyphenyl)-4H-1-benzopyran-4-one co-treated with Sirolimus] inhibits the reaction [Cadmium Chloride results in increased phosphorylation of MAPK1 protein] (PMID 26046303)
- 2-(2-amino-3-methoxyphenyl)-4H-1-benzopyran-4-one inhibits the reaction [Cadmium Chloride results in increased activity of MAPK1 protein] (PMID 18850067)
- 2-(2-amino-3-methoxyphenyl)-4H-1-benzopyran-4-one inhibits the reaction [Cadmium Chloride results in increased phosphorylation of and results in increased activity of MAPK1 protein] (PMID 18506790)
- 2-(2-amino-3-methoxyphenyl)-4H-1-benzopyran-4-one inhibits the reaction [Cadmium Chloride results in increased phosphorylation of MAPK1 protein] (PMID 26046303)
- 4-(2-aminoethyl)benzenesulfonylfluoride inhibits the reaction [Cadmium Chloride results in increased phosphorylation of and results in increased activity of MAPK1 protein] (PMID 23376140)
- Acetylcysteine inhibits the reaction [Cadmium Chloride results in increased activity of MAPK1 protein] (PMID 18629305)
- Cadmium Chloride promotes the reaction [7,8-Dihydro-7,8-dihydroxybenzo(a)pyrene 9,10-oxide results in increased phosphorylation of and results in increased activity of MAPK1 protein] (PMID 18093576)
- [[Cadmium Chloride results in increased abundance of Cadmium] which co-treated with TNFSF11 protein] results in increased phosphorylation of MAPK1 protein (PMID 35772369)
- [Cadmium Chloride results in increased abundance of Cadmium] which results in increased expression of MAPK1 mRNA (PMID 37325564)
- [Cadmium Chloride results in increased abundance of Cadmium] which results in increased phosphorylation of MAPK1 protein (PMID 28119612, 37261864)
- [Cadmium Chloride results in increased abundance of Reactive Oxygen Species] results in increased activity of [MAPK1 protein co-treated with MAPK3 protein] (PMID 23376140)
- [[Cadmium Chloride results in increased abundance of Reactive Oxygen Species] results in increased activity of [MAPK1 protein co-treated with MAPK3 protein]] which results in increased phosphorylation of STAT3 protein (PMID 23376140)
- [[[Cadmium Chloride results in increased abundance of Reactive Oxygen Species] results in increased activity of [MAPK1 protein co-treated with MAPK3 protein]] which results in increased phosphorylation of STAT3 protein] which results in increased expression of MT2 (PMID 23376140)
- Cadmium Chloride results in increased phosphorylation of and results in increased activity of MAPK1 protein (PMID 11678596, 15081267, 16728380)
- Egtazic Acid inhibits the reaction [Cadmium Chloride results in increased phosphorylation of and results in increased activity of MAPK1 protein] (PMID 21544200)
- LL Z1640-2 inhibits the reaction [Cadmium Chloride results in increased phosphorylation of and results in increased activity of MAPK1 protein] (PMID 15081267)
- [MAPK1 protein co-treated with MAPK3 protein] affects the reaction [Cadmium Chloride results in increased phosphorylation of and results in increased activity of STAT3 protein] (PMID 23376140)
- [MT1 co-treated with Cadmium Chloride] affects the phosphorylation of MAPK1 protein (PMID 11958953)
- [MT2 co-treated with Cadmium Chloride] affects the phosphorylation of MAPK1 protein (PMID 11958953)
- Polydeoxyribonucleotides inhibits the reaction [[Cadmium Chloride results in increased abundance of Cadmium] which results in increased phosphorylation of MAPK1 protein] (PMID 28119612)
- Silymarin inhibits the reaction [Cadmium Chloride results in increased phosphorylation of and results in increased activity of MAPK1 protein] (PMID 16728380)
- Sirolimus inhibits the reaction [Cadmium Chloride results in increased phosphorylation of MAPK1 protein] (PMID 26046303)
- [Sirolimus results in increased activity of PPP2CA protein] inhibits the reaction [Cadmium Chloride results in increased phosphorylation of MAPK1 protein] (PMID 26046303)
- [SU 6656 results in decreased activity of SRC protein] inhibits the reaction [Cadmium Chloride results in increased phosphorylation of and results in increased activity of MAPK1 protein] (PMID 23376140)
- [Tetradecanoylphorbol Acetate co-treated with Cadmium Chloride] results in increased phosphorylation of MAPK1 protein (PMID 27432484)
- Trifluoperazine inhibits the reaction [Cadmium Chloride results in increased phosphorylation of and results in increased activity of MAPK1 protein] (PMID 21544200)
- U 0126 inhibits the reaction [Cadmium Chloride promotes the reaction [7,8-Dihydro-7,8-dihydroxybenzo(a)pyrene 9,10-oxide results in increased phosphorylation of and results in increased activity of MAPK1 protein]] (PMID 18093576)
- MAPK10 protein results in increased susceptibility to Cadmium Chloride (PMID 28163110)
- [Cadmium Chloride results in increased abundance of Cadmium] which results in decreased expression of MAPK11 mRNA (PMID 28111341)
- 1,2-bis(2-aminophenoxy)ethane N,N,N',N'-tetraacetic acid acetoxymethyl ester inhibits the reaction [Cadmium Chloride results in increased phosphorylation of and results in increased activity of MAPK14 protein] (PMID 21544200)
- Cadmium Chloride results in increased phosphorylation of and results in increased activity of MAPK14 protein (PMID 21544200)
- Egtazic Acid inhibits the reaction [Cadmium Chloride results in increased phosphorylation of and results in increased activity of MAPK14 protein] (PMID 21544200)
- Trifluoperazine inhibits the reaction [Cadmium Chloride results in increased phosphorylation of and results in increased activity of MAPK14 protein] (PMID 21544200)
- [Cadmium Chloride results in increased abundance of Cadmium] which results in decreased expression of MAPK15 mRNA (PMID 37236586)
- 1,2-bis(2-aminophenoxy)ethane N,N,N',N'-tetraacetic acid acetoxymethyl ester inhibits the reaction [Cadmium Chloride results in increased activity of MAPK3 protein] (PMID 18850067)
- 1,2-bis(2-aminophenoxy)ethane N,N,N',N'-tetraacetic acid acetoxymethyl ester inhibits the reaction [Cadmium Chloride results in increased phosphorylation of and results in increased activity of MAPK3 protein] (PMID 21544200)
- 1,2-bis(2-aminophenoxy)ethane N,N,N',N'-tetraacetic acid acetoxymethyl ester inhibits the reaction [Cadmium Chloride results in increased phosphorylation of MAPK3 protein] (PMID 11858940)
- [2-(2-amino-3-methoxyphenyl)-4H-1-benzopyran-4-one co-treated with Sirolimus] inhibits the reaction [Cadmium Chloride results in increased phosphorylation of MAPK3 protein] (PMID 26046303)
- 2-(2-amino-3-methoxyphenyl)-4H-1-benzopyran-4-one inhibits the reaction [Cadmium Chloride results in increased activity of MAPK3 protein] (PMID 18850067)
- 2-(2-amino-3-methoxyphenyl)-4H-1-benzopyran-4-one inhibits the reaction [Cadmium Chloride results in increased phosphorylation of and results in increased activity of MAPK3 protein] (PMID 18506790)
- 2-(2-amino-3-methoxyphenyl)-4H-1-benzopyran-4-one inhibits the reaction [Cadmium Chloride results in increased phosphorylation of MAPK3 protein] (PMID 11858940, 26046303)
- 4-(2-aminoethyl)benzenesulfonylfluoride inhibits the reaction [Cadmium Chloride results in increased phosphorylation of and results in increased activity of MAPK3 protein] (PMID 23376140)
- Acetylcysteine inhibits the reaction [Cadmium Chloride results in increased activity of MAPK3 protein] (PMID 18629305)
- [[Cadmium Chloride results in increased abundance of Cadmium] which co-treated with TNFSF11 protein] results in increased phosphorylation of MAPK3 protein (PMID 35772369)
- [Cadmium Chloride results in increased abundance of Cadmium] which results in increased phosphorylation of MAPK3 protein (PMID 28119612, 37261864)
- Cadmium Chloride results in increased phosphorylation of and results in increased activity of MAPK3 protein (PMID 11678596, 15081267, 16728380)
- Egtazic Acid inhibits the reaction [Cadmium Chloride results in increased phosphorylation of and results in increased activity of MAPK3 protein] (PMID 21544200)
- LL Z1640-2 inhibits the reaction [Cadmium Chloride results in increased phosphorylation of and results in increased activity of MAPK3 protein] (PMID 15081267)
- [MT1 co-treated with Cadmium Chloride] affects the phosphorylation of MAPK3 protein (PMID 11958953)
- [MT2 co-treated with Cadmium Chloride] affects the phosphorylation of MAPK3 protein (PMID 11958953)
- Polydeoxyribonucleotides inhibits the reaction [[Cadmium Chloride results in increased abundance of Cadmium] which results in increased phosphorylation of MAPK3 protein] (PMID 28119612)
- Silymarin inhibits the reaction [Cadmium Chloride results in increased phosphorylation of and results in increased activity of MAPK3 protein] (PMID 16728380)
- Sirolimus inhibits the reaction [Cadmium Chloride results in increased phosphorylation of MAPK3 protein] (PMID 26046303)
- [Sirolimus results in increased activity of PPP2CA protein] inhibits the reaction [Cadmium Chloride results in increased phosphorylation of MAPK3 protein] (PMID 26046303)
- [SU 6656 results in decreased activity of SRC protein] inhibits the reaction [Cadmium Chloride results in increased phosphorylation of and results in increased activity of MAPK3 protein] (PMID 23376140)
- [Tetradecanoylphorbol Acetate co-treated with Cadmium Chloride] results in increased phosphorylation of MAPK3 protein (PMID 27432484)
- Trifluoperazine inhibits the reaction [Cadmium Chloride results in increased phosphorylation of and results in increased activity of MAPK3 protein] (PMID 21544200)
- U 0126 inhibits the reaction [Cadmium Chloride results in increased phosphorylation of MAPK3 protein] (PMID 11858940)
- [Cadmium Chloride results in increased abundance of Cadmium] which results in increased expression of MAPK6 mRNA (PMID 28111341)
- 1,2-bis(2-aminophenoxy)ethane N,N,N',N'-tetraacetic acid acetoxymethyl ester inhibits the reaction [Cadmium Chloride results in increased phosphorylation of and results in increased activity of MAPK8 protein] (PMID 21544200)
- 4-phenylbutyric acid inhibits the reaction [Cadmium Chloride results in increased phosphorylation of MAPK8 protein] (PMID 38242296)
- Acetylcysteine inhibits the reaction [[Cadmium Chloride results in increased abundance of Cadmium] which results in increased phosphorylation of MAPK8 protein] (PMID 30796935)
